Curated chemical-gene interactions, Comparative Toxicogenomics Database (part 17 of 20)
Organism: Homo sapiens

- the compound promotes the reaction [RORA protein binds to SLCO2B1 gene] (PMID 28238834)
- the compound promotes the reaction [RORA protein binds to SLCO3A1 gene] (PMID 28238834)
- the compound promotes the reaction [RORA protein binds to SLCO5A1 gene] (PMID 28238834)
- the compound promotes the reaction [RORA protein binds to SLF1 gene] (PMID 28238834)
- the compound promotes the reaction [RORA protein binds to SLFN5 gene] (PMID 28238834)
- the compound promotes the reaction [RORA protein binds to SLFNL1 gene] (PMID 28238834)
- the compound promotes the reaction [RORA protein binds to SLIT3 gene] (PMID 28238834)
- the compound promotes the reaction [RORA protein binds to SLITRK1 gene] (PMID 28238834)
- the compound promotes the reaction [RORA protein binds to SLITRK2 gene] (PMID 28238834)
- the compound promotes the reaction [RORA protein binds to SLU7 gene] (PMID 28238834)
- the compound promotes the reaction [RORA protein binds to SMAD1 gene] (PMID 28238834)
- the compound promotes the reaction [RORA protein binds to SMAD2 gene] (PMID 28238834)
- the compound promotes the reaction [RORA protein binds to SMAD3 gene] (PMID 28238834)
- the compound promotes the reaction [RORA protein binds to SMAD4 gene] (PMID 28238834)
- the compound promotes the reaction [RORA protein binds to SMAD5 gene] (PMID 28238834)
- the compound promotes the reaction [RORA protein binds to SMAD6 gene] (PMID 28238834)
- the compound promotes the reaction [RORA protein binds to SMAD9 gene] (PMID 28238834)
- the compound promotes the reaction [RORA protein binds to SMAP1 gene] (PMID 28238834)
- the compound promotes the reaction [RORA protein binds to SMARCA2 gene] (PMID 28238834)
- the compound promotes the reaction [RORA protein binds to SMARCAL1 gene] (PMID 28238834)
- the compound promotes the reaction [RORA protein binds to SMARCC2 gene] (PMID 28238834)
- the compound promotes the reaction [RORA protein binds to SMARCD2 gene] (PMID 28238834)
- the compound promotes the reaction [RORA protein binds to SMARCE1 gene] (PMID 28238834)
- the compound promotes the reaction [RORA protein binds to SMC1A gene] (PMID 28238834)
- the compound promotes the reaction [RORA protein binds to SMC1B gene] (PMID 28238834)
- the compound promotes the reaction [RORA protein binds to SMC4 gene] (PMID 28238834)
- the compound promotes the reaction [RORA protein binds to SMCHD1 gene] (PMID 28238834)
- the compound promotes the reaction [RORA protein binds to SMCP gene] (PMID 28238834)
- the compound promotes the reaction [RORA protein binds to SMG6 gene] (PMID 28238834)
- the compound promotes the reaction [RORA protein binds to SMG7 gene] (PMID 28238834)
- the compound promotes the reaction [RORA protein binds to SMOC1 gene] (PMID 28238834)
- the compound promotes the reaction [RORA protein binds to SMOC2 gene] (PMID 28238834)
- the compound promotes the reaction [RORA protein binds to SMO gene] (PMID 28238834)
- the compound promotes the reaction [RORA protein binds to SMPDL3A gene] (PMID 28238834)
- the compound promotes the reaction [RORA protein binds to SMPDL3B gene] (PMID 28238834)
- the compound promotes the reaction [RORA protein binds to SMPX gene] (PMID 28238834)
- the compound promotes the reaction [RORA protein binds to SMR3A gene] (PMID 28238834)
- the compound promotes the reaction [RORA protein binds to SMS gene] (PMID 28238834)
- the compound promotes the reaction [RORA protein binds to SMYD1 gene] (PMID 28238834)
- the compound promotes the reaction [RORA protein binds to SMYD2 gene] (PMID 28238834)
- the compound promotes the reaction [RORA protein binds to SMYD4 gene] (PMID 28238834)
- the compound promotes the reaction [RORA protein binds to SMYD5 gene] (PMID 28238834)
- the compound promotes the reaction [RORA protein binds to SNAI2 gene] (PMID 28238834)
- the compound promotes the reaction [RORA protein binds to SNAP23 gene] (PMID 28238834)
- the compound promotes the reaction [RORA protein binds to SNAP25 gene] (PMID 28238834)
- the compound promotes the reaction [RORA protein binds to SNAP29 gene] (PMID 28238834)
- the compound promotes the reaction [RORA protein binds to SNAP91 gene] (PMID 28238834)
- the compound promotes the reaction [RORA protein binds to SNAPC1 gene] (PMID 28238834)
- the compound promotes the reaction [RORA protein binds to SNAPIN gene] (PMID 28238834)
- the compound promotes the reaction [RORA protein binds to SNCA gene] (PMID 28238834)
- the compound promotes the reaction [RORA protein binds to SNCAIP gene] (PMID 28238834)
- the compound promotes the reaction [RORA protein binds to SND1-IT1 gene] (PMID 28238834)
- the compound promotes the reaction [RORA protein binds to SNED1 gene] (PMID 28238834)
- the compound promotes the reaction [RORA protein binds to SNIP1 gene] (PMID 28238834)
- the compound promotes the reaction [RORA protein binds to SNRK gene] (PMID 28238834)
- the compound promotes the reaction [RORA protein binds to SNRNP40 gene] (PMID 28238834)
- the compound promotes the reaction [RORA protein binds to SNRPB2 gene] (PMID 28238834)
- the compound promotes the reaction [RORA protein binds to SNRPB gene] (PMID 28238834)
- the compound promotes the reaction [RORA protein binds to SNRPC gene] (PMID 28238834)
- the compound promotes the reaction [RORA protein binds to SNRPD3 gene] (PMID 28238834)
- the compound promotes the reaction [RORA protein binds to SNRPN gene] (PMID 28238834)
- the compound promotes the reaction [RORA protein binds to SNTB1 gene] (PMID 28238834)
- the compound promotes the reaction [RORA protein binds to SNTG1 gene] (PMID 28238834)
- the compound promotes the reaction [RORA protein binds to SNU13 gene] (PMID 28238834)
- the compound promotes the reaction [RORA protein binds to SNURF gene] (PMID 28238834)
- the compound promotes the reaction [RORA protein binds to SNX11 gene] (PMID 28238834)
- the compound promotes the reaction [RORA protein binds to SNX13 gene] (PMID 28238834)
- the compound promotes the reaction [RORA protein binds to SNX1 gene] (PMID 28238834)
- the compound promotes the reaction [RORA protein binds to SNX22 gene] (PMID 28238834)
- the compound promotes the reaction [RORA protein binds to SNX25 gene] (PMID 28238834)
- the compound promotes the reaction [RORA protein binds to SNX27 gene] (PMID 28238834)
- the compound promotes the reaction [RORA protein binds to SNX2 gene] (PMID 28238834)
- the compound promotes the reaction [RORA protein binds to SNX33 gene] (PMID 28238834)
- the compound promotes the reaction [RORA protein binds to SNX4 gene] (PMID 28238834)
- the compound promotes the reaction [RORA protein binds to SNX7 gene] (PMID 28238834)
- the compound promotes the reaction [RORA protein binds to SNX9 gene] (PMID 28238834)
- the compound promotes the reaction [RORA protein binds to SOAT2 gene] (PMID 28238834)
- the compound promotes the reaction [RORA protein binds to SOCS1 gene] (PMID 28238834)
- the compound promotes the reaction [RORA protein binds to SOCS4 gene] (PMID 28238834)
- the compound promotes the reaction [RORA protein binds to SOD3 gene] (PMID 28238834)
- the compound promotes the reaction [RORA protein binds to SOHLH2 gene] (PMID 28238834)
- the compound promotes the reaction [RORA protein binds to SORBS1 gene] (PMID 28238834)
- the compound promotes the reaction [RORA protein binds to SORBS2 gene] (PMID 28238834)
- the compound promotes the reaction [RORA protein binds to SORBS3 gene] (PMID 28238834)
- the compound promotes the reaction [RORA protein binds to SORCS2 gene] (PMID 28238834)
- the compound promotes the reaction [RORA protein binds to SORL1 gene] (PMID 28238834)
- the compound promotes the reaction [RORA protein binds to SOS1 gene] (PMID 28238834)
- the compound promotes the reaction [RORA protein binds to SOSTDC1 gene] (PMID 28238834)
- the compound promotes the reaction [RORA protein binds to SOX11 gene] (PMID 28238834)
- the compound promotes the reaction [RORA protein binds to SOX13 gene] (PMID 28238834)
- the compound promotes the reaction [RORA protein binds to SOX14 gene] (PMID 28238834)
- the compound promotes the reaction [RORA protein binds to SOX17 gene] (PMID 28238834)
- the compound promotes the reaction [RORA protein binds to SOX2 gene] (PMID 28238834)
- the compound promotes the reaction [RORA protein binds to SOX7 gene] (PMID 28238834)
- the compound promotes the reaction [RORA protein binds to SOX9 gene] (PMID 28238834)
- the compound promotes the reaction [RORA protein binds to SP100 gene] (PMID 28238834)
- the compound promotes the reaction [RORA protein binds to SP2 gene] (PMID 28238834)
- the compound promotes the reaction [RORA protein binds to SP3 gene] (PMID 28238834)
- the compound promotes the reaction [RORA protein binds to SP5 gene] (PMID 28238834)
- the compound promotes the reaction [RORA protein binds to SP8 gene] (PMID 28238834)
- the compound promotes the reaction [RORA protein binds to SPA17 gene] (PMID 28238834)
- the compound promotes the reaction [RORA protein binds to SPAG16 gene] (PMID 28238834)
- the compound promotes the reaction [RORA protein binds to SPAG7 gene] (PMID 28238834)
- the compound promotes the reaction [RORA protein binds to SPAG8 gene] (PMID 28238834)
- the compound promotes the reaction [RORA protein binds to SPAG9 gene] (PMID 28238834)
- the compound promotes the reaction [RORA protein binds to SPANXN1 gene] (PMID 28238834)
- the compound promotes the reaction [RORA protein binds to SPANXN5 gene] (PMID 28238834)
- the compound promotes the reaction [RORA protein binds to SPARC gene] (PMID 28238834)
- the compound promotes the reaction [RORA protein binds to SPARCL1 gene] (PMID 28238834)
- the compound promotes the reaction [RORA protein binds to SPATA19 gene] (PMID 28238834)
- the compound promotes the reaction [RORA protein binds to SPATA20 gene] (PMID 28238834)
- the compound promotes the reaction [RORA protein binds to SPATA9 gene] (PMID 28238834)
- the compound promotes the reaction [RORA protein binds to SPATS2L gene] (PMID 28238834)
- the compound promotes the reaction [RORA protein binds to SPCS3 gene] (PMID 28238834)
- the compound promotes the reaction [RORA protein binds to SPDEF gene] (PMID 28238834)
- the compound promotes the reaction [RORA protein binds to SPEN gene] (PMID 28238834)
- the compound promotes the reaction [RORA protein binds to SPICE1 gene] (PMID 28238834)
- the compound promotes the reaction [RORA protein binds to SPIC gene] (PMID 28238834)
- the compound promotes the reaction [RORA protein binds to SPIN gene] (PMID 28238834)
- the compound promotes the reaction [RORA protein binds to SPINK14 gene] (PMID 28238834)
- the compound promotes the reaction [RORA protein binds to SPINK6 gene] (PMID 28238834)
- the compound promotes the reaction [RORA protein binds to SPINK7 gene] (PMID 28238834)
- the compound promotes the reaction [RORA protein binds to SPINK9 gene] (PMID 28238834)
- the compound promotes the reaction [RORA protein binds to SPIRE1 gene] (PMID 28238834)
- the compound promotes the reaction [RORA protein binds to SPMAP2 gene] (PMID 28238834)
- the compound promotes the reaction [RORA protein binds to SPMIP8 gene] (PMID 28238834)
- the compound promotes the reaction [RORA protein binds to SPOCK3 gene] (PMID 28238834)
- the compound promotes the reaction [RORA protein binds to SPON1 gene] (PMID 28238834)
- the compound promotes the reaction [RORA protein binds to SPP1 gene] (PMID 28238834)
- the compound promotes the reaction [RORA protein binds to SPP1 promoter] (PMID 28238834)
- the compound promotes the reaction [RORA protein binds to SPP2 gene] (PMID 28238834)
- the compound promotes the reaction [RORA protein binds to SPPL2A gene] (PMID 28238834)
- the compound promotes the reaction [RORA protein binds to SPPL3 gene] (PMID 28238834)
- the compound promotes the reaction [RORA protein binds to SPRED1 gene] (PMID 28238834)
- the compound promotes the reaction [RORA protein binds to SPRED2 gene] (PMID 28238834)
- the compound promotes the reaction [RORA protein binds to SPRN gene] (PMID 28238834)
- the compound promotes the reaction [RORA protein binds to SPRR1B gene] (PMID 28238834)
- the compound promotes the reaction [RORA protein binds to SPRR2E gene] (PMID 28238834)
- the compound promotes the reaction [RORA protein binds to SPRR2G gene] (PMID 28238834)
- the compound promotes the reaction [RORA protein binds to SPRR3 gene] (PMID 28238834)
- the compound promotes the reaction [RORA protein binds to SPRY1 gene] (PMID 28238834)
- the compound promotes the reaction [RORA protein binds to SPRY2 gene] (PMID 28238834)
- the compound promotes the reaction [RORA protein binds to SPRY3 gene] (PMID 28238834)
- the compound promotes the reaction [RORA protein binds to SPSB4 gene] (PMID 28238834)
- the compound promotes the reaction [RORA protein binds to SPTAN1 gene] (PMID 28238834)
- the compound promotes the reaction [RORA protein binds to SPTB gene] (PMID 28238834)
- the compound promotes the reaction [RORA protein binds to SPTBN1 gene] (PMID 28238834)
- the compound promotes the reaction [RORA protein binds to SPTBN2 gene] (PMID 28238834)
- the compound promotes the reaction [RORA protein binds to SPTBN4 gene] (PMID 28238834)
- the compound promotes the reaction [RORA protein binds to SPTY2D1 gene] (PMID 28238834)
- the compound promotes the reaction [RORA protein binds to SQLE gene] (PMID 28238834)
- the compound promotes the reaction [RORA protein binds to SRCAP gene] (PMID 28238834)
- the compound promotes the reaction [RORA protein binds to SRC gene] (PMID 28238834)
- the compound promotes the reaction [RORA protein binds to SRCIN1 gene] (PMID 28238834)
- the compound promotes the reaction [RORA protein binds to SREBF2 gene] (PMID 28238834)
- the compound promotes the reaction [RORA protein binds to SREK1 gene] (PMID 28238834)
- the compound promotes the reaction [RORA protein binds to SRGAP1 gene] (PMID 28238834)
- the compound promotes the reaction [RORA protein binds to SRGAP2 gene] (PMID 28238834)
- the compound promotes the reaction [RORA protein binds to SRGAP3 gene] (PMID 28238834)
- the compound promotes the reaction [RORA protein binds to SRI gene] (PMID 28238834)
- the compound promotes the reaction [RORA protein binds to SRP14 gene] (PMID 28238834)
- the compound promotes the reaction [RORA protein binds to SRP19 gene] (PMID 28238834)
- the compound promotes the reaction [RORA protein binds to SRP68 gene] (PMID 28238834)
- the compound promotes the reaction [RORA protein binds to SRP9 gene] (PMID 28238834)
- the compound promotes the reaction [RORA protein binds to SRPK1 gene] (PMID 28238834)
- the compound promotes the reaction [RORA protein binds to SRPRA gene] (PMID 28238834)
- the compound promotes the reaction [RORA protein binds to SRPRB gene] (PMID 28238834)
- the compound promotes the reaction [RORA protein binds to SRPX gene] (PMID 28238834)
- the compound promotes the reaction [RORA protein binds to SRRD gene] (PMID 28238834)
- the compound promotes the reaction [RORA protein binds to SRR gene] (PMID 28238834)
- the compound promotes the reaction [RORA protein binds to SRSF10 gene] (PMID 28238834)
- the compound promotes the reaction [RORA protein binds to SRSF1 gene] (PMID 28238834)
- the compound promotes the reaction [RORA protein binds to SRSF5 gene] (PMID 28238834)
- the compound promotes the reaction [RORA protein binds to SRSF9 gene] (PMID 28238834)
- the compound promotes the reaction [RORA protein binds to SSBP1 gene] (PMID 28238834)
- the compound promotes the reaction [RORA protein binds to SSBP2 gene] (PMID 28238834)
- the compound promotes the reaction [RORA protein binds to SSBP3 gene] (PMID 28238834)
- the compound promotes the reaction [RORA protein binds to SSH1 gene] (PMID 28238834)
- the compound promotes the reaction [RORA protein binds to SST gene] (PMID 28238834)
- the compound promotes the reaction [RORA protein binds to SSTR1 gene] (PMID 28238834)
- the compound promotes the reaction [RORA protein binds to SSTR2 gene] (PMID 28238834)
- the compound promotes the reaction [RORA protein binds to SSTR4 gene] (PMID 28238834)
- the compound promotes the reaction [RORA protein binds to ST13 gene] (PMID 28238834)
- the compound promotes the reaction [RORA protein binds to ST14 gene] (PMID 28238834)
- the compound promotes the reaction [RORA protein binds to ST3GAL3 gene] (PMID 28238834)
- the compound promotes the reaction [RORA protein binds to ST3GAL5 gene] (PMID 28238834)
- the compound promotes the reaction [RORA protein binds to ST6GAL1 gene] (PMID 28238834)
- the compound promotes the reaction [RORA protein binds to ST6GALNAC2 gene] (PMID 28238834)
- the compound promotes the reaction [RORA protein binds to ST6GALNAC5 gene] (PMID 28238834)
- the compound promotes the reaction [RORA protein binds to ST7 gene] (PMID 28238834)
- the compound promotes the reaction [RORA protein binds to ST8SIA2 gene] (PMID 28238834)
- the compound promotes the reaction [RORA protein binds to ST8SIA3 gene] (PMID 28238834)
- the compound promotes the reaction [RORA protein binds to STAC gene] (PMID 28238834)
- the compound promotes the reaction [RORA protein binds to STAG1 gene] (PMID 28238834)
- the compound promotes the reaction [RORA protein binds to STAG3 gene] (PMID 28238834)
- the compound promotes the reaction [RORA protein binds to STAM2 gene] (PMID 28238834)
- the compound promotes the reaction [RORA protein binds to STAMBP gene] (PMID 28238834)
- the compound promotes the reaction [RORA protein binds to STAMBPL1 gene] (PMID 28238834)
- the compound promotes the reaction [RORA protein binds to STAP1 gene] (PMID 28238834)
- the compound promotes the reaction [RORA protein binds to STARD10 gene] (PMID 28238834)
- the compound promotes the reaction [RORA protein binds to STARD13 gene] (PMID 28238834)
- the compound promotes the reaction [RORA protein binds to STARD3NL gene] (PMID 28238834)
- the compound promotes the reaction [RORA protein binds to STARD4 gene] (PMID 28238834)
- the compound promotes the reaction [RORA protein binds to STARD5 gene] (PMID 28238834)
- the compound promotes the reaction [RORA protein binds to STAT3 gene] (PMID 28238834)
- the compound promotes the reaction [RORA protein binds to STAT5B gene] (PMID 28238834)
- the compound promotes the reaction [RORA protein binds to STAT6 gene] (PMID 28238834)
- the compound promotes the reaction [RORA protein binds to STATH gene] (PMID 28238834)
- the compound promotes the reaction [RORA protein binds to STBD1 gene] (PMID 28238834)
- the compound promotes the reaction [RORA protein binds to STC1 gene] (PMID 28238834)
- the compound promotes the reaction [RORA protein binds to STC2 gene] (PMID 28238834)
- the compound promotes the reaction [RORA protein binds to STEAP3 gene] (PMID 28238834)
- the compound promotes the reaction [RORA protein binds to STEAP4 gene] (PMID 28238834)
- the compound promotes the reaction [RORA protein binds to STIMATE gene] (PMID 28238834)
- the compound promotes the reaction [RORA protein binds to STIP1 gene] (PMID 28238834)
- the compound promotes the reaction [RORA protein binds to STK10 gene] (PMID 28238834)
- the compound promotes the reaction [RORA protein binds to STK16 gene] (PMID 28238834)
- the compound promotes the reaction [RORA protein binds to STK24 gene] (PMID 28238834)
- the compound promotes the reaction [RORA protein binds to STK32C gene] (PMID 28238834)
- the compound promotes the reaction [RORA protein binds to STK33 gene] (PMID 28238834)
- the compound promotes the reaction [RORA protein binds to STK36 gene] (PMID 28238834)
- the compound promotes the reaction [RORA protein binds to STK38 gene] (PMID 28238834)
- the compound promotes the reaction [RORA protein binds to STK39 gene] (PMID 28238834)
- the compound promotes the reaction [RORA protein binds to STK40 gene] (PMID 28238834)
- the compound promotes the reaction [RORA protein binds to STMN3 gene] (PMID 28238834)
- the compound promotes the reaction [RORA protein binds to STN1 gene] (PMID 28238834)
- the compound promotes the reaction [RORA protein binds to STOML2 gene] (PMID 28238834)
- the compound promotes the reaction [RORA protein binds to STOML3 gene] (PMID 28238834)
- the compound promotes the reaction [RORA protein binds to STON1 gene] (PMID 28238834)
- the compound promotes the reaction [RORA protein binds to STON2 gene] (PMID 28238834)
- the compound promotes the reaction [RORA protein binds to STOX2 gene] (PMID 28238834)
- the compound promotes the reaction [RORA protein binds to STRA6 gene] (PMID 28238834)
- the compound promotes the reaction [RORA protein binds to STRADB gene] (PMID 28238834)
- the compound promotes the reaction [RORA protein binds to STRBP gene] (PMID 28238834)
- the compound promotes the reaction [RORA protein binds to STRC gene] (PMID 28238834)
- the compound promotes the reaction [RORA protein binds to STRIP1 gene] (PMID 28238834)
- the compound promotes the reaction [RORA protein binds to STRIP2 gene] (PMID 28238834)
- the compound promotes the reaction [RORA protein binds to STRN gene] (PMID 28238834)
- the compound promotes the reaction [RORA protein binds to STT3A gene] (PMID 28238834)
- the compound promotes the reaction [RORA protein binds to STT3B gene] (PMID 28238834)
- the compound promotes the reaction [RORA protein binds to STX11 gene] (PMID 28238834)
- the compound promotes the reaction [RORA protein binds to STX16 gene] (PMID 28238834)
- the compound promotes the reaction [RORA protein binds to STX5A gene] (PMID 28238834)
- the compound promotes the reaction [RORA protein binds to STX6 gene] (PMID 28238834)
- the compound promotes the reaction [RORA protein binds to STXBP1 gene] (PMID 28238834)
- the compound promotes the reaction [RORA protein binds to STXBP5 gene] (PMID 28238834)
- the compound promotes the reaction [RORA protein binds to STYK1 gene] (PMID 28238834)
- the compound promotes the reaction [RORA protein binds to SUB1 gene] (PMID 28238834)
- the compound promotes the reaction [RORA protein binds to SUDS3 gene] (PMID 28238834)
- the compound promotes the reaction [RORA protein binds to SULF1 gene] (PMID 28238834)
- the compound promotes the reaction [RORA protein binds to SULF2 gene] (PMID 28238834)
- the compound promotes the reaction [RORA protein binds to SULT2B1 gene] (PMID 28238834)
- the compound promotes the reaction [RORA protein binds to SULT4A1 gene] (PMID 28238834)
- the compound promotes the reaction [RORA protein binds to SUMF1 gene] (PMID 28238834)
- the compound promotes the reaction [RORA protein binds to SUMO2 gene] (PMID 28238834)
- the compound promotes the reaction [RORA protein binds to SUN3 gene] (PMID 28238834)
- the compound promotes the reaction [RORA protein binds to SUPT3H gene] (PMID 28238834)
- the compound promotes the reaction [RORA protein binds to SURF4 gene] (PMID 28238834)
- the compound promotes the reaction [RORA protein binds to SUSD5 gene] (PMID 28238834)
- the compound promotes the reaction [RORA protein binds to SUV39H1 gene] (PMID 28238834)
- the compound promotes the reaction [RORA protein binds to SV2B gene] (PMID 28238834)
- the compound promotes the reaction [RORA protein binds to SVBP gene] (PMID 28238834)
- the compound promotes the reaction [RORA protein binds to SVEP1 gene] (PMID 28238834)
- the compound promotes the reaction [RORA protein binds to SVIL gene] (PMID 28238834)
- the compound promotes the reaction [RORA protein binds to SVOP gene] (PMID 28238834)
- the compound promotes the reaction [RORA protein binds to SYCE1 gene] (PMID 28238834)
- the compound promotes the reaction [RORA protein binds to SYCP1 gene] (PMID 28238834)
- the compound promotes the reaction [RORA protein binds to SYN1 gene] (PMID 28238834)
- the compound promotes the reaction [RORA protein binds to SYN2 gene] (PMID 28238834)
- the compound promotes the reaction [RORA protein binds to SYNCRIP gene] (PMID 28238834)
- the compound promotes the reaction [RORA protein binds to SYNE1 gene] (PMID 28238834)
- the compound promotes the reaction [RORA protein binds to SYNE2 gene] (PMID 28238834)
- the compound promotes the reaction [RORA protein binds to SYNGR1 gene] (PMID 28238834)
- the compound promotes the reaction [RORA protein binds to SYNGR4 gene] (PMID 28238834)
- the compound promotes the reaction [RORA protein binds to SYNJ2BP gene] (PMID 28238834)
- the compound promotes the reaction [RORA protein binds to SYNJ2 gene] (PMID 28238834)
- the compound promotes the reaction [RORA protein binds to SYNM gene] (PMID 28238834)
- the compound promotes the reaction [RORA protein binds to SYNPO2 gene] (PMID 28238834)
- the compound promotes the reaction [RORA protein binds to SYNPO2L gene] (PMID 28238834)
- the compound promotes the reaction [RORA protein binds to SYNPO gene] (PMID 28238834)
- the compound promotes the reaction [RORA protein binds to SYNRG gene] (PMID 28238834)
- the compound promotes the reaction [RORA protein binds to SYP gene] (PMID 28238834)
- the compound promotes the reaction [RORA protein binds to SYPL2 gene] (PMID 28238834)
- the compound promotes the reaction [RORA protein binds to SYT10 gene] (PMID 28238834)
- the compound promotes the reaction [RORA protein binds to SYT13 gene] (PMID 28238834)
- the compound promotes the reaction [RORA protein binds to SYT14 gene] (PMID 28238834)
- the compound promotes the reaction [RORA protein binds to SYT16 gene] (PMID 28238834)
- the compound promotes the reaction [RORA protein binds to SYT17 gene] (PMID 28238834)
- the compound promotes the reaction [RORA protein binds to SYT1 gene] (PMID 28238834)
- the compound promotes the reaction [RORA protein binds to SYT2 gene] (PMID 28238834)
- the compound promotes the reaction [RORA protein binds to SYT5 gene] (PMID 28238834)
- the compound promotes the reaction [RORA protein binds to SYT6 gene] (PMID 28238834)
- the compound promotes the reaction [RORA protein binds to SYT9 gene] (PMID 28238834)
- the compound promotes the reaction [RORA protein binds to SYTL2 gene] (PMID 28238834)
- the compound promotes the reaction [RORA protein binds to SYTL4 gene] (PMID 28238834)
- the compound promotes the reaction [RORA protein binds to SYTL5 gene] (PMID 28238834)
- the compound promotes the reaction [RORA protein binds to SYVN1 gene] (PMID 28238834)
- the compound promotes the reaction [RORA protein binds to TAAR2 gene] (PMID 28238834)
- the compound promotes the reaction [RORA protein binds to TAAR5 gene] (PMID 28238834)
- the compound promotes the reaction [RORA protein binds to TAAR6 gene] (PMID 28238834)
- the compound promotes the reaction [RORA protein binds to TAAR8 gene] (PMID 28238834)
- the compound promotes the reaction [RORA protein binds to TAAR9 gene] (PMID 28238834)
- the compound promotes the reaction [RORA protein binds to TAB1 gene] (PMID 28238834)
- the compound promotes the reaction [RORA protein binds to TAB2 gene] (PMID 28238834)
- the compound promotes the reaction [RORA protein binds to TAB3 gene] (PMID 28238834)
- the compound promotes the reaction [RORA protein binds to TAC1 gene] (PMID 28238834)
- the compound promotes the reaction [RORA protein binds to TAC3 gene] (PMID 28238834)
- the compound promotes the reaction [RORA protein binds to TACC2 gene] (PMID 28238834)
- the compound promotes the reaction [RORA protein binds to TACR1 gene] (PMID 28238834)
- the compound promotes the reaction [RORA protein binds to TACR2 gene] (PMID 28238834)
- the compound promotes the reaction [RORA protein binds to TACR3 gene] (PMID 28238834)
- the compound promotes the reaction [RORA protein binds to TAF10 gene] (PMID 28238834)
- the compound promotes the reaction [RORA protein binds to TAF11 gene] (PMID 28238834)
- the compound promotes the reaction [RORA protein binds to TAF13 gene] (PMID 28238834)
- the compound promotes the reaction [RORA protein binds to TAF1A gene] (PMID 28238834)
- the compound promotes the reaction [RORA protein binds to TAF1D gene] (PMID 28238834)
- the compound promotes the reaction [RORA protein binds to TAF1 gene] (PMID 28238834)
- the compound promotes the reaction [RORA protein binds to TAF1L gene] (PMID 28238834)
- the compound promotes the reaction [RORA protein binds to TAF2 gene] (PMID 28238834)
- the compound promotes the reaction [RORA protein binds to TAF6 gene] (PMID 28238834)
- the compound promotes the reaction [RORA protein binds to TAF7L gene] (PMID 28238834)
- the compound promotes the reaction [RORA protein binds to TAF8 gene] (PMID 28238834)
- the compound promotes the reaction [RORA protein binds to TAFA1 gene] (PMID 28238834)
- the compound promotes the reaction [RORA protein binds to TAFA2 gene] (PMID 28238834)
- the compound promotes the reaction [RORA protein binds to TAFA4 gene] (PMID 28238834)
- the compound promotes the reaction [RORA protein binds to TAFA5 gene] (PMID 28238834)
- the compound promotes the reaction [RORA protein binds to TAGLN2 gene] (PMID 28238834)
- the compound promotes the reaction [RORA protein binds to TAGLN gene] (PMID 28238834)
- the compound promotes the reaction [RORA protein binds to TAL1 gene] (PMID 28238834)
- the compound promotes the reaction [RORA protein binds to TAL2 gene] (PMID 28238834)
- the compound promotes the reaction [RORA protein binds to TANK gene] (PMID 28238834)
- the compound promotes the reaction [RORA protein binds to TAP1 gene] (PMID 28238834)
- the compound promotes the reaction [RORA protein binds to TAP2 gene] (PMID 28238834)

Compound: CGP 52608 (MeSH C092451)
